The Putative Dissolved Inorganic Carbon Concentrating Transporter (DIC-CT) Family (TC 9.A.2)

Transporter Classification Database family. Class 9: Incompletely Characterized Transport Systems; subclass 9.A: Recognized transporters of unknown biochemical mechanism.

Many autotrophic microorganisms adapt to scarcity in dissolved inorganic carbon (DIC; = CO2 + HCO3- + CO32-) with CO2 concentrating mechanisms (CCM) which actively transport DIC across the cell membrane to facilitate carbon fixation. The deep-sea vent γ-proteobacterial chemolithoautotroph, Thiomicrospira crunogena, has a low-DIC inducible CCM. Proteins encoded by Tcr_0854 and the adjacent Tcr_0853 genes, required elevated DIC for growth (Mangiapia et al. 2017). Strains carrying mutated copies of Tcr_0853 and Tcr_0854 overexpressed carboxysomes and had diminished ability to accumulate intracellular DIC. Tcr_0853 and Tcr_0854 are cotranscribed and upregulated under low-DIC conditions. The Tcr_0853 protein has 13 - 15 TMSs and is homologous to NADH dehydrogenase subunits (TC#3.D.1). Tcr_0853 and Tcr_0854 may encode a two-subunit DIC transporter. These proteins are widespread among autotrophs from multiple phyla of Bacteria and Archaea. Homologues are present in 14 phyla in Bacteria and in one phylum of Archaea, the Euryarchaeota. Many organisms carrying these homologs are autotrophs, suggesting a role in facilitating dissolved inorganic carbon (Mangiapia et al. 2017). DabB2/DabA2 comprises a putative CO2 concentrating transporter, where DabB2 is a possible inorganic ion (H+ or Na+) transporter, homologous to integral membrane NADH dehydrogenase subunites, while DabA2 is homologous to carbonic anhydrases. Bacterial autotrophs often rely on CO2 concentrating mechanisms (CCMs) to assimilate carbon. Desmarais et al. 2019 performed a genome-wide barcoded transposon screen to identify essential and CCM-related genes in the γ-proteobacterium Halothiobacillus neapolitanus. Screening revealed that the CCM comprises at least 17 and probably no more than 25 genes, most of which are encoded in 3 operons. Two of these operons (DAB1 and DAB2) contain a two-gene locus that encodes a domain of unknown function (Pfam: PF10070) and a putative cation transporter (Pfam: PF00361). Physiological and biochemical assays demonstrated that these proteins (DabA and DabB), for DABs accumulate bicarbonate - assemble into a heterodimeric complex, which contains a putative β-carbonic anhydrase-like active site and functions as an energy-coupled inorganic carbon (Ci) pump. DAB operons are found in a diverse range of bacteria and archaea. Desmarais et al. 2019 demonstrated that functional DABs are present in the human pathogens Bacillus anthracis and Vibrio cholerae. Possibly DABs constitute a class of energized Ci pumps and play a critical role in the metabolism of Ci throughout prokaryotic phyla.